Triclosan
Moina macrocopa, Comparative Toxicogenomics Database, MeSH D014260

Effects on cell and tissue processes:
- Triclosan results in increased catalase activity, in Body Regions (PMID 37705231)
- Triclosan results in increased glutathione transferase activity, in Body Regions (PMID 37705231)
